Organism: Homo sapiens

Regulation collected from pathway and interaction resources:
- CREB1 (Cyclic AMP-responsive element-binding protein 1) induces transcription of [this gene product] [TransmiR; PMID 20624818, 23185366, 26091714]
- YY1 (Transcriptional repressor protein YY1) represses transcription of [this gene product] [TransmiR; PMID 26104682, 26800240]
- CBX7 (Chromobox protein homolog 7) represses transcription of [this gene product] [TransmiR; PMID 26416703]
- DLX5 (Homeobox protein DLX-5) induces transcription of [this gene product] [TransmiR; PMID 25937343]
- EZH2 (Histone-lysine N-methyltransferase EZH2) represses transcription of [this gene product] [TransmiR; PMID 26800240]
- MYC (Myc proto-oncogene protein) induces transcription of [this gene product] [TransmiR; PMID 26459601]
- MYCN (N-myc proto-oncogene protein) induces transcription of [this gene product] [TransmiR; PMID 20173740]
- NFATC1 (Nuclear factor of activated T-cells, cytoplasmic 1) induces transcription of [this gene product] [TransmiR; PMID 24335970]
- NFKB1 (Nuclear factor NF-kappa-B p105 subunit) induces transcription of [this gene product] [TransmiR; PMID 25149473]
- PROX1 (Prospero homeobox protein 1) induces transcription of [this gene product] [TransmiR; PMID 23045246]
- REST (RE1-silencing transcription factor) regulates transcription of [this gene product] [ENCODE, TransmiR; PMID 20624818]
- SOX2 (Transcription factor SOX-2) represses transcription of [this gene product] [TransmiR; PMID 25156079]
- TP53 (Cellular tumor antigen p53) induces transcription of [this gene product] [TransmiR; PMID 26886852]

Target: hsa-miR-9-3p
Identifier: MIMAT0000442